Pathway figure: Proposed mechanism of TRPA1 activation in renal tubular epithelial cells by hypoxia-reoxygenation (H/R) or I/R for the induction of renal inflammation and renal injury
Paper: Renal Tubular Epithelial TRPA1 Acts as An Oxidative Stress Sensor to Mediate Ischemia-Reperfusion-Induced Kidney Injury through MAPKs/NF-κB Signaling. Chung-Kuan Wu, et al. Int J Mol Sci. 2021 Mar;22(5):2309. PMC7956664, Figure 10
Automatic matches of the figure's words to Homo sapiens gene names (unchecked): TRPA1, NFKB1, NFKB2, REL, RELA, RELB

Caption: The proposed mechanism of TRPA1 activation in renal tubular epithelial cells by hypoxia-reoxygenation (H/R) or I/R for the induction of renal inflammation and renal injury. As shown, H/R or I/R causes ROS increase, which in turn activates renal epithelial TRPA1, thereby, ultimately promoting of Ca2+ influx. The increase of intracellular Ca2+ in renal epithelial cells then contributes to the activation of NADPH oxidase, which can result in the elevation of the intracellular ROS. This effect activates the MAPKs/NF-κB signaling pathway, which allows the induction of inflammatory chemokines and aggravates renal injury.
